B9D1 (Homo sapiens): relations recorded in Comparative Toxicogenomics Database
This database curates links between chemicals and genes. Its gene-to-gene pairs are inferred by rule, often only because both genes are linked to the same chemical, so the cited papers may not show a direct effect.

B9D1 has its expression controlled by NOG [PMID 27188386].
B9D1 is affected by Aflatoxin B2 alpha [PMID 30157460]; Arsenic [PMID 32525701]; CGP 52608 [PMID 28238834]; aflatoxin B1 [PMID 30157460]; all-trans-retinoic acid [PMID 33167477]; aristolochic acid A [PMID 33212167]; benzo[a]pyrene [PMID 20106945, 30157460]; bisphenol A [PMID 31601247]; cobalt dichloride [PMID 19376846]; copper(II) sulfate [PMID 19549813]; cyclosporin A [PMID 20106945, 25562108, 27989131]; dorsomorphin [PMID 27188386]; doxorubicin [PMID 29803840]; hydralazine [PMID 17183730]; lead(0) [PMID 37386098]; leflunomide [PMID 28988120]; malathion [PMID 37047231]; mercury dibromide [PMID 26272509, 27188386]; methylmercury chloride [PMID 23179753, 27188386, 28001369]; p-chloromercuribenzoic acid [PMID 26272509, 27188386]; phenylmercury acetate [PMID 26272509, 27188386]; tris(2-butoxyethyl) phosphate [PMID 29024780]; tunicamycin [PMID 29453283]; urethane [PMID 28818685]; valproic acid [PMID 17183730, 23179753, 25064622, 25979313, 27188386, 28001369].
B9D1 is affected by vorinostat [PMID 27188386].
B9D1 is in a complex with RORA.